Reaction: 2 an oxidized adrenodoxin + 20-hydroxyecdysone + H2O = 2 H(+) + ecdysone + O2 + 2 a reduced  adrenodoxin
Mass and charge balanced.
Compounds:
- an oxidized adrenodoxin (MNXM1195; metacycM:Oxidized-adrenal-ferredoxins), Fe2S2*8, charge 2, SMILES [*][*][Fe+3]1([*][*])[S-2][Fe+3]([*][*])([*][*])[S-2]1
- 20-hydroxyecdysone (MNXM733386; metacycM:CPD-276), C27H44O7, charge 0, SMILES CC(C)(O)CC[C@@H](O)C(C)(O)[C@H]1CC[C@@]2(O)C3=CC(=O)[C@@H]4C[C@@H](O)[C@@H](O)C[C@]4(C)[C@H]3CC[C@]12C
- H2O (WATER; mnx:WATER), H2O, charge 0, SMILES [H]O[H]
- H(+) (MNXM1; mnx:PROTON), H, charge 1, SMILES [H+]
- ecdysone (MNXM727021; chebi:16688), C27H44O6, charge 0, SMILES C[C@H]([C@H](O)CCC(C)(C)O)[C@H]1CC[C@@]2(O)C3=CC(=O)[C@@H]4C[C@@H](O)[C@@H](O)C[C@]4(C)[C@H]3CC[C@]12C
- O2 (MNXM735438; chebi:15379), O2, charge 0, SMILES O=O
- a reduced  adrenodoxin (MNXM804; metacycM:Reduced-adrenal-ferredoxins), Fe2S2*8, charge 1, SMILES [*][*][Fe+2]1([*][*])[S-2][Fe+3]([*][*])([*][*])[S-2]1

The same reaction in each source database:
- MetaCyc: ecdysone + 2 a reduced  adrenodoxin + dioxygen + 2 H+ => 20-hydroxyecdysone + 2 an oxidized adrenodoxin + H2O
- ModelSEED: O2 + 2 H+ + Ecdysone + 2 Reduced-adrenal-ferredoxins = H2O + 20-Hydroxyecdysone + 2 Oxidized-adrenal-ferredoxins

Names: ecdysone 20-monooxygenase
EC numbers: 1.14.99.22 (ecdysone 20-monooxygenase)
Source identifiers: MetaCyc RXN-18799, ModelSEED rxn41102
MetaNetX MNXR183859
